RHEA:48124: a ganglioside GD3 (d18:1(4E)) + H2O = a ganglioside GM3 (d18:1(4E)) + N-acetylneuraminate

Participants:
- a ganglioside GD3 (d18:1(4E)) [ganglioside GD3(2−)]: CHEBI:78436; formula C53H88N3O29R, charge -2; SMILES *C(=O)N[C@@H](CO[C@@H]1O[C@H](CO)[C@@H](O[C@@H]2O[C@H](CO)[C@H](O)[C@H](O[C@]3(C(=O)[O-])C[C@H](O)[C@@H](NC(C)=O)[C@H]([C@H](O)[C@@H](CO)O[C@]4(C(=O)[O-])C[C@H](O)[C@@H](NC(C)=O)[C@H]([C@H](O)[C@H](O)CO)O4)O3)[C@H]2O)[C@H](O)[C@H]1O)[C@H](O)/C=C/CCCCCCCCCCCCC
- H2O [water]: CHEBI:15377; formula H2O, charge 0; SMILES O
- a ganglioside GM3 (d18:1(4E)) [α-N-acetylneuraminosyl-(2→3)-β-D-galactosyl-(1→4)-β-D-glucosyl-(1↔1')-N-acylsphingosine(1−)]: CHEBI:60065; formula C42H72N2O21R, charge -1; SMILES *C(=O)N[C@@H](CO[C@@H]1O[C@H](CO)[C@@H](O[C@@H]2O[C@H](CO)[C@H](O)[C@H](O[C@]3(C(=O)[O-])C[C@H](O)[C@@H](NC(C)=O)[C@H]([C@H](O)[C@H](O)CO)O3)[C@H]2O)[C@H](O)[C@H]1O)[C@H](O)/C=C/CCCCCCCCCCCCC
- N-acetylneuraminate: CHEBI:35418; formula C11H18NO9, charge -1; SMILES CC(=O)N[C@H]1[C@H]([C@H](O)[C@H](O)CO)OC(O)(C(=O)[O-])C[C@@H]1O
Reaction SMILES (left to right): *C(=O)N[C@@H](CO[C@@H]1O[C@H](CO)[C@@H](O[C@@H]2O[C@H](CO)[C@H](O)[C@H](O[C@]3(C(=O)[O-])C[C@H](O)[C@@H](NC(C)=O)[C@]([H])([C@H](O)[C@@H](CO)O[C@]4(C(=O)[O-])C[C@H](O)[C@@H](NC(C)=O)[C@]([H])([C@H](O)[C@H](O)CO)O4)O3)[C@H]2O)[C@H](O)[C@H]1O)[C@H](O)/C=C/CCCCCCCCCCCCC.[H]O[H]>>*C(=O)N[C@@H](CO[C@@H]1O[C@H](CO)[C@@H](O[C@@H]2O[C@H](CO)[C@H](O)[C@H](O[C@]3(C(=O)[O-])C[C@H](O)[C@@H](NC(C)=O)[C@H]([C@H](O)[C@H](O)CO)O3)[C@H]2O)[C@H](O)[C@H]1O)[C@H](O)/C=C/CCCCCCCCCCCCC.[H][C@@]1([C@H](O)[C@H](O)CO)OC(O)(C(=O)[O-])C[C@H](O)[C@H]1NC(C)=O
Status: approved, chemically balanced.
Specific form of: a ganglioside GD3 + H2O = a ganglioside GM3 + N-acetylneuraminate (RHEA:48120)
General form of 1 reaction(s):
- N-acetyl-alpha-neuraminyl-(2->8)-N-acetyl-alpha-neuraminyl-(2->3)-beta-D-galactosyl-(1->4)-beta-D-glucosyl-(1<->1)-N-(octadecanoyl)-sphing-4-enine + H2O = N-acetyl-alpha-neuraminyl-(2->3)-beta-D-galactosyl-(1->4)-beta-D-glucosyl-(1<->1)-N-(octadecanoyl)-sphing-4-enine + N-acetylneuraminate (RHEA:48168)

Enzymes curated in Swiss-Prot (6 proteins, 4 organisms):
- Homo sapiens (Human): NEU4, Sialidase-4 (Q8WWR8; physiological direction left-to-right; experimental; PMID:15847605); NEU3, Sialidase-3 (Q9UQ49; physiological direction left-to-right; curator inference; PMID:10405317, PMID:11298736, PMID:15847605)
- Bos taurus (Bovine): NEU3, Sialidase-3 (O97859; physiological direction left-to-right; by similarity)
- Mus musculus (Mouse): Neu4, Sialidase-4 (Q8BZL1; physiological direction left-to-right; by similarity); Neu3, Sialidase-3 (Q9JMH7; physiological direction left-to-right; by similarity)
- Rattus norvegicus (Rat): Neu3, Sialidase-3 (Q99PW5; physiological direction left-to-right; by similarity)

Literature: PMID:12530538
